Diversity in stimulus sensing, fuel sources, and thermogenic mechanisms of brown and beige adipocytes
Developmental and functional heterogeneity of thermogenic adipose tissue. Hai-Bin Ruan. J Mol Cell Biol. 2020 Oct;12(10):775-784. PMC7816678, F3

Diversity in stimulus sensing, fuel sources, and thermogenic mechanisms of brown and beige adipocytes. Thermogenic adipocytes receive signals from the sympathetic nerve terminals, including catecholamines, ATP, and adenosine. Together with secondary bile acid (2° BA), atrial/brain natriuretic peptide, thyroid hormone, and others not shown, adrenergic and purinergic signaling stimulates lipolysis that generates free fatty acids (FFAs) for mitochondrial fuel and UCP1 activation, promotes thermogenic gene expression, and initiates the futile calcium cycle in the endoplasmic reticulum. FFA and triacylglycerol-rich lipoproteins are taken up into adipocytes by CD36. Glucose can be stored as glycogen, undergo glycolysis, enter the hexosamine biosynthetic pathway for protein O-GlcNAcylation, be used for de novo lipogenesis, or fuel the thermogenic program. Activated BAT also clears BCAAs from the circulation and utilizes them in the mitochondria for thermogenesis via solute carrier family 25 member 44 (SLC25A44)-mediated transportation and branched-chain α-keto acid dehydrogenase (BCKDH)-dependent catabolism. Succinate is accumulated in activated BAT mitochondria to drive UCP1-dependent thermogenesis via reactive oxygen species and protein succinylation. The creatine futile cycle mediated by the creatine kinase (CK) triggers mitochondrial ATP turnover and UCP1-independent thermogenesis. N-Acyl amino acid is proposed to engage members of the SLC25 family, such as adenine nucleotide translocase (ANT) to uncouple mitochondrial respiration. A2AR, adenosine A2A receptor; AR, adrenergic receptor; Epi, epinephrine; ETC, electron transport chain; F6P, fructose-6-phosphate; G6P, glucose-6-phosphate; Gpbar1; GLUT, glucose transporter; HSL, hormone-sensitive lipase; NE, norepinephrine; NPRA, natriuretic peptide receptor A; P2X, P2X receptor; PKA, protein kinase A; PKG, protein kinase G; RyR, ryanodine receptor; SERCA, sarco/endoplasmic reticulum Ca2+-ATPase; SNS, sympathetic nerve system; TCA, the citrate cycle; TGR5, G-protein-coupled bile acid receptor; TR, thyroid hormone receptor; TZDs, thiazolidinediones; UDP-GlcNAc, uridine diphosphate N-acetylglucosamine.

Text mining of the figure suggests these Homo sapiens genes: AR, CD36, SLC7A5, SLC25A44, TG, UCP1, DIO2
